sucrose degradation

Organism: Mus musculus
Source: MouseCyc (gene list; steps from MetaCyc)

Identifier: PWY3DJ-5523

Genes (6): Ltk, Hk2, Hk3, Hkdc1, Hk1, Gpi1
